Regulon: TreR regulon
Species: Streptococcus dysgalactiae subsp. equisimilis GGS_124
Database: RegPrecise 3
Biological process: Trehalose utilization
Effector: Trehalose-6-phosphate
Regulator family: GntR/Others
Regulator locus tag: SDEG_2070
Regulog: TreR - Streptococcaceae
Regulator type: Transcription factor
Regulation mode: repressor
Size: 3 genes in 2 operons
Method: comparative genomics reconstruction; positions are relative to the first gene's start codon

Regulated operons:
Operon treR
  Site: CAAATTTGTCTACAAGTTGT at -102 (score 6)
  treR (SDEG_2070): Trehalose utilization transcriptional regulator TreR, GntR family
Operon treP-treA
  Site: ACAACTTGTAGACAAATTTG at -128 (score 6)
  treP (SDEG_2069): Trehalose-specific PTS system, EIIABC component (EC 2.7.1.69)
  treA (SDEG_2068): Trehalose-6-phosphate hydrolase (EC 3.2.1.93)
